Automatic matches of the figure's words to Homo sapiens gene names (unchecked): BRAF, HRAS, KRAS, NRAS, MAP2K1, MAP2K2, MAPK3, MAPK1

Caption: BRAF mutations in the context of mitogen‐activated protein kinase (MAPK) molecular alterations. (A): BRAF is an integral component of the intracellular MAPK pathway. (B): BRAF V600E mutations encode for a constitutively active BRAF protein, leading to overactive MAPK pathway signaling, aberrant proliferation, and cell growth, which can drive cancer initiation and progression. (C): In cells that do not harbor a BRAF mutation, BRAF inhibitors can lead to paradoxical hyperactivation of BRAF, leading to enhanced MAPK signaling and increased cellular proliferation. (D): However, mutant BRAF‐specific inhibitors, such as dabrafenib, provide antitumor activity in BRAF V600‐mutant tumors by mitigating hyperactive signaling.
Paper: Adverse Event Management in Patients with BRAF V600E‐Mutant Non‐Small Cell Lung Cancer Treated with Dabrafenib plus Trametinib. Anna Chalmers, et al. Oncologist. 2019 Jul;24(7):963-972. PMC6656467, F1
Pathway figure: BRAF mutations in the context of mitogen‐activated protein kinase (MAPK) molecular alterations
